Curated chemical-gene interactions, Comparative Toxicogenomics Database
Organism: Homo sapiens

The compound results in increased secretion of protein:
- PRNP (PMID 11994310)

Interactions in context:
- the compound inhibits the reaction [sodium arsenite results in increased phosphorylation of AKT1 protein] (PMID 12614848)
- [the compound co-treated with Chlorpromazine co-treated with Wortmannin] inhibits the reaction [Particulate Matter results in increased expression of CYP1A1 mRNA] (PMID 29724254)
- [the compound co-treated with Chlorpromazine co-treated with Wortmannin] inhibits the reaction [Particulate Matter results in increased expression of CYP1B1 mRNA] (PMID 29724254)
- the compound inhibits the reaction [2,4,5,2',4',5'-hexachlorobiphenyl results in increased expression of ICAM1 protein] (PMID 19632255)
- the compound inhibits the reaction [2,4,5,2',4',5'-hexachlorobiphenyl results in increased phosphorylation of JAK1 protein] (PMID 19632255)
- the compound inhibits the reaction [Copper Sulfate results in increased uptake of and affects the localization of PRNP protein] (PMID 11994310)
- the compound inhibits the reaction [2,4,5,2',4',5'-hexachlorobiphenyl results in increased phosphorylation of SRC protein] (PMID 19632255)
- the compound inhibits the reaction [2,4,5,2',4',5'-hexachlorobiphenyl results in increased expression of VCAM1 protein] (PMID 19632255)

Effects on cell and tissue processes:
- [the compound co-treated with Chlorpromazine co-treated with Wortmannin] results in increased negative regulation of endocytosis, in A549 Cells (PMID 29724254)

Compound: Filipin (MeSH D005372)
